Data on one enzyme class from the literature (BRENDA)
Reaction: 2'''-acetyl-6'''-deamino-6'''-hydroxyneomycin C + H2O = 6'''-deamino-6'''-hydroxyneomycin C + acetate

Yokoyama, K.; Yamamoto, Y.; Kudo, F.; Eguchi, T. Involvement of two distinct N-acetylglucosaminyltransferases and a dual-function deacetylase in neomycin biosynthesis (2008), ChemBioChem, 9, 865-869.
Organisms: Streptomyces fradiae
Substrates and products: 2'''-N-acetyl-6'''-deamino-6'''-hydroxyneomycin C + H2O -> 6'''-deamino-6'''-hydroxyneomycin C
pH optimum: 7 (assay at)
Temperature optimum: 28 °C (assay at)
Cloning: expressed as a His-tagged fusion protein in Escherichia coli
Purification: purified with TALON cobalt affinity resin

Enzyme: EC 3.5.1.113: 2'''-acetyl-6'''-hydroxyneomycin C deacetylase.
Class: Hydrolases > Acting on carbon-nitrogen bonds, other than peptide bonds > In linear amides
Synonyms: neoL
BRENDA pathways: kanamycin biosynthesis
KEGG pathways: Biosynthesis of secondary metabolites
MetaCyc pathways: neomycin biosynthesis
Yokoyama 2008, Names used: neoL